EC 3.1.6.21: linear primary-alkylsulfatase (BRENDA)
BRENDA pathways: non-pathway related

Pogorevc, M.; Faber, K. Purification and characterization of an inverting stereo- and enantioselective sec-alkylsulfatase from the gram-positive bacterium Rhodococcus ruber DSM 44541 (2003), Appl. Environ. Microbiol., 69, 2810-2815 .
Organisms: Rhodococcus ruber, Rhodococcus ruber DSM 44541
Substrates and products: (+/-)-4-octyl sulfate + H2O -> 4-octanol + sulfate + H+ [Rhodococcus ruber, Rhodococcus ruber DSM 44541]; (R)-2-octyl sulfate + H2O -> (S)-2-octanol + sulfate + H+ (when (+/-)-2-octyl sulfate is used as a substrate, the enzyme shows a clear preference for (R)-2-octyl sulfate) [Rhodococcus ruber, Rhodococcus ruber DSM 44541]; (R)-3-octyl sulfate + H2O -> 3-octanol + sulfate + H+ (when (+/-)-3-octyl sulfate is used as a substrate, the enzyme shows a clear preference for (R)-3-octyl sulfate) [Rhodococcus ruber, Rhodococcus ruber DSM 44541]; the enzyme shows no activity with branched and mixed aryl-alkyl sec-sulfates [Rhodococcus ruber, Rhodococcus ruber DSM 44541]
Inhibitors (-): addition of EDTA does not eliminate enzyme activity [Rhodococcus ruber]
Specific activity: 0.058 µmol/min/mg (cell extract, at pH 7.5 and 30°C) [Rhodococcus ruber]; 6.88 µmol/min/mg (after 119fold purification, at pH 7.5 and 30°C) [Rhodococcus ruber]
Subunits: monomer (1 * 43000, SDS-PAGE) [Rhodococcus ruber]
Molecular weight: 67000 Da (gel filtration) [Rhodococcus ruber]
pH optimum: 7.5-8 [Rhodococcus ruber]
pH range: 6.5-9 (more than 50% activity between pH 6.5 and 9.0) [Rhodococcus ruber]
Temperature optimum: 30 °C [Rhodococcus ruber]
Temperature range: 20-35 °C (about 50% activity at 20°C, about 60% activity at 25°C, 100% activity at 30°C, about 20% activity at 35°C, no activity at 40°C) [Rhodococcus ruber]
pI: 5.1 (isoelectric focusing) [Rhodococcus ruber]
Purification: DEAE-cellulose column chromatography, phenyl Sepharose column chromatography, Q6 column chromatography, Blue Sepharose column chromatography, and Superdex 200 gel filtration [Rhodococcus ruber]
Names used: RS2 [Rhodococcus ruber]; sec-alkylsulfatase [Rhodococcus ruber]

Sun, L.; Chen, P.; Su, Y.; Cai, Z.; Ruan, L.; Xu, X.; Wu, Y. Crystal structure of thermostable alkylsulfatase SdsAP from Pseudomonas sp. S9 (2017), Biosci. Rep., 37, BSR20170001 .
Organisms: Pseudomonas sp. S9
Protein: sdsAP (F2WP51)
Substrates and products: SDS + H2O -> 1-dodecanol + sulfate + Na+
Metals and ions: Zn2+ (contains zinc)
KM: 0.0742 mM for SDS (at pH 7.1 and 25°C)
kcat: 4.88 s-1 for SDS (at pH 7.1 and 25°C)
Variants: G263A (the mutation reduces the enzyme activity for SDS degradation to less than 20% of wild type activity); G263F (the mutation reduces the enzyme activity for SDS degradation to less than 20% of wild type activity); Y246A (the mutation reduces the enzyme activity for SDS degradation to less than 20% of wild type activity); Y246A/G263A (the mutation reduces the enzyme activity for SDS degradation to less than 20% of wild type activity); Y246S (the mutation reduces the enzyme activity for SDS degradation to less than 20% of wild type activity); Y246S/G263F (completely inactive)
Temperature optimum: 70 °C
Thermal stability: 65 °C (the enzyme keeps more than 90% activity after treatment at 65°C for 1 h)
Crystal structure: sitting drop vapor diffusion method, using 0.1 M sodium acetate (pH4.5), 0.05 M magnesiumacetate, 20% (w/v) polyethylene glycol 4000
Cloning: expressed in Escherichia coli BL21(DE3) cells
Purification: IMAC column chromatography, Mono Q column chromatography, and Superdex 200 gel filtration
Names used: primary alkylsulfatase; SdsAP

Long, M.; Ruan, L.; Li, F.; Yu, Z.; Xu, X. Heterologous expression and characterization of a recombinant thermostable alkylsulfatase (sdsAP) (2011), Extremophiles, 15, 293-301 .
Organisms: Pseudomonas sp. S9
Protein: sdsAP (F2WP51)
Substrates and products: SDS + H2O -> 1-dodecanol + sulfate + Na+; sodium octyl sulfate + H2O -> 1-octanol + sulfate + Na+
Metals and ions: Ca2+ (100.3% activity at 100 mM); not activated by Na+, K+, and Mg2+; Zn2+ (contains zinc)
Activators (+): Urea (100.2% activity at 10 mM)
Inhibitors (-): Co2+ (68.7% residual activity at 10 mM); Cu2+ (82.9% residual activity at 10 mM); EDTA (25.8% residual activity at 10 mM); Fe2+ (55.4% residual activity at 10 mM); Mn2+ (66.1% residual activity at 10 mM); not inhibited by dithiothreitol and 2-mercaptoethanol; Zn2+ (77.8% residual activity at 10 mM)
KM: 0.2643 mM for SDS (at pH 9.0 and 70°C)
Specific activity: 23.25 µmol/min/mg (purified recombinant enzyme, at pH 9.0 and 70°C)
Subunits: homodimer (2 * 70000, SDS-PAGE); homodimer (2 * 74900, calculated from amino acid sequence)
Molecular weight: 147000 Da (gel filtration)
pH optimum: 9
Temperature optimum: 70 °C
pH stability: 6-11 (the enzyme retains more than 90% activity after incubation at a wide pH range of 6.0-11.0 for 1 h)
Thermal stability: 65 °C (the enzyme retains more than 90% activity after incubation at 60 and 65°C for 1 h)
Cloning: expressed in Escherichia coli BL21(DE3) cells
Purification: Ni-NTA agarose column chromatography
Names used: SdsAP

Kida, Y.; Yamamoto, T.; Kuwano, K. SdsA1, a secreted sulfatase, contributes to the in vivo virulence of Pseudomonas aeruginosa in mice (2020), Microbiol. Immunol., 64, 280-295 .
Organisms: Pseudomonas aeruginosa
Protein: sdsA1 (Q9I5I9)
Natural substrates and products: mucin + H2O -> ? + sulfate
Function: malfunction (the sdsA1 mutant shows a reduction in the ability of mucin gel penetration and an attenuation of virulence in leukopenic mice compared with the wild type strain); physiological function (the enzyme plays an important role as a virulence factor of Pseudomonas aeruginosa)
Names used: sdsA1

Liang, Y.; Gao, Z.; Dong, Y.; Liu, Q. Structural and functional analysis show that the Escherichia coli uncharacterized protein YjcS is likely an alkylsulfatase (2014), Protein Sci., 23, 1442-1450 .
Organisms: Escherichia coli, Escherichia coli DH5alpha
Protein: yjcS (P32717) [Escherichia coli, Escherichia coli DH5alpha]
Substrates and products: SDS + H2O -> 1-dodecanol + sulfate + Na+ [Escherichia coli, Escherichia coli DH5alpha]
Metals and ions: Ca2+ (activates) [Escherichia coli]; Zn2+ (contains zinc) [Escherichia coli]
Inhibitors (-): Co2+ [Escherichia coli]; Mg2+ [Escherichia coli]; Mn2+ [Escherichia coli]; Ni2+ [Escherichia coli]; Zn2+ [Escherichia coli]
Localisation: periplasm [Escherichia coli]
Variants: D184N/H185A (inactive) [Escherichia coli]
Subunits: homodimer (2 * 70000, SDS-PAGE) [Escherichia coli]; homodimer (2 * 73000, calculated from amino acid sequence) [Escherichia coli]
Molecular weight: 120000 Da (gel filtration) [Escherichia coli]
Crystal structure: hanging drop vapor diffusion method, using 1.8M (NH4)2SO4, 2% (w/v) PEG400, and 0.1M HEPES (pH 7.4) [Escherichia coli]
Cloning: expressed in Escherichia coli BL21(DE3) cells [Escherichia coli]
Purification: Ni-NTA column chromatography [Escherichia coli]
Names used: type III alkylsulfatase [Escherichia coli]; yjcS [Escherichia coli]